One subsystem of OptFlux repository model iSR432, a genome-scale metabolic model of an organism that the file does not name: 5 reactions.

1. methylmalonyl-CoAepimerase, EC 5.1.99.1
   (R)-Methylmalonyl-CoA <-> (S)-Methylmalonyl-CoA  (cytosol)

2. _2-Oxobutanoateformatelyase, EC 2.3.1.54
   2-Oxobutanoate + CoA -> Formate + Propanoyl-CoA  (cytosol)

3. Phosphateacetyltransferase, EC 2.3.1.8
   Phosphate + Propanoyl-CoA -> CoA + Propanoyl phosphate  (cytosol)

4. Propionatekinase, EC 2.7.2.1
   ADP C10H12N5O10P2 + Propanoyl phosphate <-> ATP C10H12N5O13P3 + Propionate (n-C3:0)  (cytosol)

5. phosphopentomutase2(deoxyribose), EC 5.4.2.7
   2-Deoxy-D-ribose 1-phosphate <-> 2-Deoxy-D-ribose 5-phosphate  (cytosol)

Subsystem: Alternate Carbon Metabolism